Curated chemical-gene interactions, Comparative Toxicogenomics Database
Organism: Mus musculus

Interactions in context:
- BMAL1 gene mutant form affects the abundance of the compound (PMID 27056296)
- CES2 protein results in increased hydrolysis of the compound (PMID 12859986)
- CYP2E1 protein affects the reaction [Acetaminophen results in increased abundance of the compound] (PMID 19256530)

Effects on cell and tissue processes:
- [Glucose affects amine metabolic process] which results in decreased abundance of the compound analog, in Islets of Langerhans (PMID 40638403)
- [[Glucose co-treated with imeglimin] affects amine metabolic process] which results in decreased abundance of the compound analog, in Islets of Langerhans (PMID 40638403)
- [[Pyridostigmine Bromide co-treated with Permethrin] affects cellular lipid metabolic process] which affects the abundance of the compound, in Plasma (PMID 27984134)
- [[Pyridostigmine Bromide co-treated with Permethrin] affects cellular lipid metabolic process] which results in decreased abundance of the compound, in Brain (PMID 27984134)
- [[Dietary Fats results in increased susceptibility to A357300] which affects fatty acid metabolic process] which results in increased abundance of the compound, in Adipose Tissue, Brown (PMID 31048375)
- [[Dietary Fats results in increased susceptibility to CKD732] which affects fatty acid metabolic process] which results in increased abundance of the compound, in Adipose Tissue, Brown (PMID 31048375)
- [Dietary Fats results in decreased positive regulation of fatty acid beta-oxidation] which affects the abundance of the compound, in Muscle, Skeletal (PMID 24586721)
- Quercetin inhibits the reaction [[Dietary Fats results in decreased positive regulation of fatty acid beta-oxidation] which affects the abundance of the compound], in Muscle, Skeletal (PMID 24586721)
- [Triiodothyronine results in increased positive regulation of fatty acid metabolic process] which results in increased abundance of the compound, in Adipose Tissue, Brown, Cell Line (PMID 30209975)

Compound: acylcarnitine (MeSH C116917)
